Regulon: Cobalamin regulon
Organism: Pseudomonas fluorescens Pf-5
Source: RegPrecise 3
Regulator type: RNA regulatory element
Size: 22 genes in 5 operons
Method: comparative genomics reconstruction; positions are relative to the first gene's start codon
Biological process: Cobalamin biosynthesis
Effector: Adenosylcobalamin
Regulator family: RF00174
Regulog: Cobalamin - Pseudomonadaceae

Regulated operons:
- btuB. Element: CATATGCGCGCCAGT... at -154 (score 123). Genes: btuB (PFL_2970): Outer membrane vitamin B12 receptor BtuB.
- PFL_3655-PFL_3654-chII-chlD. Element: CGTAGCCTTGCGCTT... at -98 (score 94.9). Genes: PFL_3655: CobW GTPase involved in cobalt insertion for B12 biosynthesis; PFL_3654: CobN component of cobalt chelatase involved in B12 biosynthesis; chII (PFL_3653): ChlI component of cobalt chelatase involved in B12 biosynthesis; chlD (PFL_3652): ChlD component of cobalt chelatase involved in B12 biosynthesis.
- btuB2-cbiW-btuF2. Element: CATATGCCGCCCAGT... at -189 (score 126.2). Genes: btuB2 (PFL_2240): Outer membrane vitamin B12 receptor BtuB; cbiW (PFL_2239): Putative 2Fe-2S ferredoxin CbiW involved in B12 biosynthesis; btuF2 (PFL_2238): Vitamin B12 ABC transporter, B12-binding component BtuF.
- btuR-cbiA-bluB-cbiB-cobD-cbiP-cobU-cobT-cobC-cobS. Element: ACCTTCGCGACTTGT... at -315 (score 105.6). Genes: btuR (PFL_4431): Cob(I)alamin adenosyltransferase (EC 2.5.1.17); cbiA (PFL_4430): Cobyrinic acid A,C-diamide synthase; bluB (PFL_4429): Cobalamin biosynthesis protein BluB @ 5,6-dimethylbenzimidazole synthase, flavin destructase family; cbiB (PFL_4428): Adenosylcobinamide-phosphate synthase; cobD (PFL_4427): L-threonine 3-O-phosphate decarboxylase (EC 4.1.1.81); cbiP (PFL_4426): Cobyric acid synthase; cobU (PFL_4425): Adenosylcobinamide-phosphate guanylyltransferase (EC 2.7.7.62); cobT (PFL_4424): Nicotinate-nucleotide--dimethylbenzimidazole phosphoribosyltransferase (EC 2.4.2.21); cobC (PFL_4423): Alpha-ribazole-5'-phosphate phosphatase (EC 3.1.3.73); cobS (PFL_4422): Cobalamin synthase.
- cbtB-cbtA-cobE-cbiF. Element: CTACACACCTTGTTA... at -156 (score 105.3). Genes: cbtB (PFL_3656): hypothetical protein; cbtA (PFL_3657): Predicted cobalt transporter CbtA; cobE (PFL_3658): Cobalamin biosynthesis protein CobE; cbiF (PFL_3659): Cobalt-precorrin-4 C11-methyltransferase (EC 2.1.1.133).
